Pathway figure: An Outline of the Latest Crystallographic Studies on Inhibitor-Enzyme Complexes for the Design and Development of New Therapeutics against Tuberculosis
Paper: An Outline of the Latest Crystallographic Studies on Inhibitor-Enzyme Complexes for the Design and Development of New Therapeutics against Tuberculosis. Matteo Mori, et al. Molecules. 2021 Dec;26(23):7082. PMC8659263, SF13

Caption: Biosynthetic pathway leading to the production of NAD in mycobacteria.
